A KEGG reference pathway (all organisms)

[Reaction sequence 1]
(1) Lactosylceramide => Lc3Cer. Reaction R05971: UDP-N-acetyl-D-glucosamine + Lactosylceramide <=> UDP + Lc3Cer [EC 2.4.1.206]. Catalysed by beta-1,3-N-acetylglucosaminyltransferase 5 (B3GNT5, K03766). Genes: human B3GNT5.
(2) Lc3Cer => Lc4Cer. Reaction R06006: UDP-D-galactose + Lc3Cer <=> UDP + Lc4Cer [EC 2.4.1.86]. Catalysed by beta-1,3-galactosyltransferase 5 (B3GALT5, K03877); beta-1,3-galactosyltransferase 1 (B3GALT1, K07819); beta-1,3-galactosyltransferase 2 (B3GALT2, K07820). Genes: human B3GALT5, B3GALT1, B3GALT2.

[Reaction sequence 2]
(1) Lactosylceramide => Lc3Cer. Reaction R05971 (B3GNT5), as in step 1 of reaction sequence 1.
(2) Lc3Cer => Paragloboside. Reaction R05977: UDP-D-galactose + Lc3Cer <=> UDP + Paragloboside [EC 2.4.1.275, 2.4.1.-]. Catalysed by beta-1,4-galactosyltransferase 1 (B4GALT1, K07966); beta-1,4-galactosyltransferase 2 (B4GALT2, K07967); beta-1,4-galactosyltransferase 3 (B4GALT3, K07968); beta-1,4-galactosyltransferase 4 (B4GALT4, K07969). Genes: human B4GALT1, B4GALT2, B4GALT3, B4GALT4.

[Further reactions]
Lc4Cer => 3'-isoLM1. Reaction R06153: CMP-N-acetylneuraminate + Lc4Cer <=> CMP + 3'-isoLM1 [EC 2.4.3.6]. Catalysed by N-acetyllactosaminide alpha-2,3-sialyltransferase (sialyltransferase 6) (ST3GAL3, K00781); beta-galactoside alpha-2,3-sialyltransferase (sialyltransferase 4C) (ST3GAL4, K03494). Genes: human ST3GAL3, ST3GAL4.
3'-isoLM1 => Fuc-3'-isoLM1. Reaction R06165: GDP-L-fucose + 3'-isoLM1 <=> GDP + Fuc-3'-isoLM1 [EC 2.4.1.65]. Catalysed by galactoside 3(4)-fucosyltransferase 3 (FUT3, K00716). Genes: human FUT3.
Lc4Cer => Fuc-Lc4Cer. Reaction R06155: GDP-L-fucose + Lc4Cer <=> GDP + Fuc-Lc4Cer [EC 2.4.1.65]. Catalysed by galactoside 3(4)-fucosyltransferase 3 (FUT3, K00716). Genes: human FUT3.
Lc4Cer => IV2Fuc-Lc4Cer. Reaction R06156: GDP-L-fucose + Lc4Cer <=> GDP + IV2Fuc-Lc4Cer [EC 2.4.1.69]. Catalysed by galactoside 2-L-fucosyltransferase 1/2 (FUT1_2, K00718). Genes: human FUT1, FUT2.
IV2Fuc-Lc4Cer => IV2Fuc,III4Fuc-Lc4Cer. Reaction R06163: GDP-L-fucose + IV2Fuc-Lc4Cer <=> GDP + IV2Fuc,III4Fuc-Lc4Cer [EC 2.4.1.65]. Catalysed by galactoside 3(4)-fucosyltransferase 3 (FUT3, K00716). Genes: human FUT3.
IV2Fuc-Lc4Cer => Type IA glycolipid. Reaction R06167: UDP-N-acetyl-D-galactosamine + IV2Fuc-Lc4Cer <=> UDP + Type IA glycolipid [EC 2.4.1.40]. Catalysed by histo-blood group ABO system transferase (ABO, K00709). Genes: human ABO.
Type IA glycolipid => ALeb glycolipid. Reaction R06162: GDP-L-fucose + Type IA glycolipid <=> GDP + ALeb glycolipid [EC 2.4.1.65]. Catalysed by galactoside 3(4)-fucosyltransferase 3 (FUT3, K00716). Genes: human FUT3.
IV2Fuc-Lc4Cer => Type IB glycolipid. Reaction R06168: UDP-D-galactose + IV2Fuc-Lc4Cer <=> UDP + Type IB glycolipid [EC 2.4.1.37]. Catalysed by histo-blood group ABO system transferase (ABO, K00709). Genes: human ABO.
Type IB glycolipid => BLeb glycolipid. Reaction R06164: GDP-L-fucose + Type IB glycolipid <=> GDP + BLeb glycolipid [EC 2.4.1.65]. Catalysed by galactoside 3(4)-fucosyltransferase 3 (FUT3, K00716). Genes: human FUT3.
Lc4Cer => (Gal)3 (Glc)1 (GlcNAc)1 (Cer)1. Reaction R06169: UDP-D-galactose + Lc4Cer <=> UDP + G00038 [EC 2.4.1.87]. Catalysed by N-acetyllactosaminide 3-alpha-galactosyltransferase (GGTA1, K00743).
(Gal)3 (Glc)1 (GlcNAc)1 (Cer)1 => Type IB glycolipid. Reaction R06170: GDP-L-fucose + G00038 <=> GDP + Type IB glycolipid [EC 2.4.1.69]. Catalysed by galactoside 2-L-fucosyltransferase 1/2 (FUT1_2, K00718). Genes: human FUT1, FUT2.
Paragloboside => nLc5Cer. Reaction R05975: UDP-N-acetyl-D-glucosamine + Paragloboside <=> UDP + nLc5Cer [EC 2.4.1.149, 2.4.1.163]. Catalysed by N-acetyllactosaminide beta-1,3-N-acetylglucosaminyltransferase (B3GNT2, K00741); beta-1,3-N-acetylglucosaminyltransferase 3 (B3GNT3, K07970); beta-1,3-N-acetylglucosaminyltransferase 4 (B3GNT4, K07971). Genes: human B3GNT2, B4GAT1, B3GNT3, B3GNT4.
nLc5Cer => nLc6Cer. Reaction R06033: UDP-D-galactose + nLc5Cer <=> UDP + nLc6Cer [EC 2.4.1.-]. Catalysed by beta-1,4-galactosyltransferase 1 (B4GALT1, K07966); beta-1,4-galactosyltransferase 3 (B4GALT3, K07968); beta-1,4-galactosyltransferase 4 (B4GALT4, K07969). Genes: human B4GALT1, B4GALT3, B4GALT4.
nLc6Cer => nLc7Cer. Reaction R05974: UDP-N-acetyl-D-glucosamine + nLc6Cer <=> UDP + nLc7Cer [EC 2.4.1.149]. Catalysed by N-acetyllactosaminide beta-1,3-N-acetylglucosaminyltransferase (B3GNT2, K00741); beta-1,3-N-acetylglucosaminyltransferase 3 (B3GNT3, K07970). Genes: human B3GNT2, B4GAT1, B3GNT3.
nLc6Cer => VI2Fuc-nLc6. Reaction R06035: GDP-L-fucose + nLc6Cer <=> GDP + VI2Fuc-nLc6 [EC 2.4.1.69]. Catalysed by galactoside 2-L-fucosyltransferase 1/2 (FUT1_2, K00718). Genes: human FUT1, FUT2.
VI2Fuc-nLc6 => (Gal)3 (Glc)1 (GlcNAc)2 (LFuc)2 (Cer)1. Reaction R06076: GDP-L-fucose + VI2Fuc-nLc6 <=> GDP + G00081 [EC 2.4.1.152, 2.4.1.65]. Catalysed by galactoside 3(4)-fucosyltransferase 3 (FUT3, K00716); 4-galactosyl-N-acetylglucosaminide 3-alpha-L-fucosyltransferase (FUT9, K03663); galactoside alpha-1,3-fucosyltransferase 4 (FUT4, K07632); galactoside alpha-1,3-fucosyltransferase 5 (FUT5, K07633); galactoside alpha-1,3-fucosyltransferase 6 (FUT6, K07634). Genes: human FUT3, FUT9, FUT4, FUT5, FUT6.
(Gal)3 (Glc)1 (GlcNAc)2 (LFuc)2 (Cer)1 => Trifucosyl Lewis y. Reaction R06227: GDP-L-fucose + G00081 <=> GDP + Trifucosyl Lewis y [EC 2.4.1.152, 2.4.1.65, 2.4.1.-]. Catalysed by galactoside 3(4)-fucosyltransferase 3 (FUT3, K00716); 4-galactosyl-N-acetylglucosaminide 3-alpha-L-fucosyltransferase (FUT9, K03663); galactoside alpha-1,3-fucosyltransferase 4 (FUT4, K07632); galactoside alpha-1,3-fucosyltransferase 5 (FUT5, K07633); galactoside alpha-1,3-fucosyltransferase 6 (FUT6, K07634). Genes: human FUT3, FUT9, FUT4, FUT5, FUT6.
VI2Fuc-nLc6 => (Gal)4 (Glc)1 (GlcNAc)2 (LFuc)1 (Cer)1. Reaction R06190: UDP-D-galactose + VI2Fuc-nLc6 <=> UDP + G00083 [EC 2.4.1.37]. Catalysed by histo-blood group ABO system transferase (ABO, K00709). Genes: human ABO.
VI2Fuc-nLc6 => (Gal)3 (GalNAc)1 (Glc)1 (GlcNAc)2 (LFuc)1 (Cer)1. Reaction R06193: UDP-N-acetyl-D-galactosamine + VI2Fuc-nLc6 <=> UDP + G00072 [EC 2.4.1.40]. Catalysed by histo-blood group ABO system transferase (ABO, K00709). Genes: human ABO.
nLc6Cer => VI3NeuAc-nLc6Cer. Reaction R06037: CMP-N-acetylneuraminate + nLc6Cer <=> CMP + VI3NeuAc-nLc6Cer [EC 2.4.3.6]. Catalysed by N-acetyllactosaminide alpha-2,3-sialyltransferase (sialyltransferase 10) (ST3GAL6, K03792). Genes: human ST3GAL6.
nLc6Cer => V3Fuc-nLc6Cer. Reaction R06038: GDP-L-fucose + nLc6Cer <=> GDP + V3Fuc-nLc6Cer [EC 2.4.1.152, 2.4.1.65, 2.4.1.-]. Catalysed by galactoside 3(4)-fucosyltransferase 3 (FUT3, K00716); 4-galactosyl-N-acetylglucosaminide 3-alpha-L-fucosyltransferase (FUT9, K03663); galactoside alpha-1,3-fucosyltransferase 4 (FUT4, K07632); galactoside alpha-1,3-fucosyltransferase 5 (FUT5, K07633); galactoside alpha-1,3-fucosyltransferase 6 (FUT6, K07634). Genes: human FUT3, FUT9, FUT4, FUT5, FUT6.
V3Fuc-nLc6Cer => V3Fuc,III3Fuc-nLc6Cer. Reaction R06221: GDP-L-fucose + V3Fuc-nLc6Cer <=> GDP + V3Fuc,III3Fuc-nLc6Cer [EC 2.4.1.152, 2.4.1.65, 2.4.1.-]. Catalysed by galactoside 3(4)-fucosyltransferase 3 (FUT3, K00716); 4-galactosyl-N-acetylglucosaminide 3-alpha-L-fucosyltransferase (FUT9, K03663); galactoside alpha-1,3-fucosyltransferase 4 (FUT4, K07632); galactoside alpha-1,3-fucosyltransferase 5 (FUT5, K07633); galactoside alpha-1,3-fucosyltransferase 6 (FUT6, K07634). Genes: human FUT3, FUT9, FUT4, FUT5, FUT6.
nLc6Cer => (Gal)3 (Glc)1 (GlcNAc)3 (Cer)1. Reaction R06189: UDP-N-acetyl-D-glucosamine + nLc6Cer <=> UDP + G00077 [EC 2.4.1.150]. Catalysed by N-acetyllactosaminide beta-1,6-N-acetylglucosaminyltransferase (GCNT2, K00742). Genes: human GCNT2.
nLc6Cer => III3Fuc-nLc6Cer. Reaction R06230: GDP-L-fucose + nLc6Cer <=> GDP + III3Fuc-nLc6Cer [EC 2.4.1.152, 2.4.1.65, 2.4.1.-]. Catalysed by galactoside 3(4)-fucosyltransferase 3 (FUT3, K00716); 4-galactosyl-N-acetylglucosaminide 3-alpha-L-fucosyltransferase (FUT9, K03663); galactoside alpha-1,3-fucosyltransferase 4 (FUT4, K07632); galactoside alpha-1,3-fucosyltransferase 5 (FUT5, K07633); galactoside alpha-1,3-fucosyltransferase 6 (FUT6, K07634). Genes: human FUT3, FUT9, FUT4, FUT5, FUT6.
Paragloboside => IV3Gala-nLc4-Cer. Reaction R05978: UDP-D-galactose + Paragloboside <=> UDP + IV3Gala-nLc4-Cer [EC 2.4.1.87]. Catalysed by N-acetyllactosaminide 3-alpha-galactosyltransferase (GGTA1, K00743).
IV3Gala-nLc4-Cer => Type II B antigen. Reaction R06027: GDP-L-fucose + IV3Gala-nLc4-Cer <=> GDP + Type II B antigen [EC 2.4.1.-]. Catalysed by galactoside 2-L-fucosyltransferase 1/2 (FUT1_2, K00718). Genes: human FUT1, FUT2.
Type II B antigen => III3,IV2Fuca,IV3Gala-nLc4-Cer. Reaction R13174: Type II B antigen + GDP-L-fucose <=> III3,IV2Fuca,IV3Gala-nLc4-Cer + GDP [EC 2.4.1.65]. Catalysed by galactoside 3(4)-fucosyltransferase 3 (FUT3, K00716). Genes: human FUT3.
Paragloboside => IV2Fuc-nLc4Cer. Reaction R06024: GDP-L-fucose + Paragloboside <=> GDP + IV2Fuc-nLc4Cer [EC 2.4.1.69]. Catalysed by galactoside 2-L-fucosyltransferase 1/2 (FUT1_2, K00718). Genes: human FUT1, FUT2.
IV2Fuc-nLc4Cer => Type II B antigen. Reaction R06029: UDP-D-galactose + IV2Fuc-nLc4Cer <=> UDP + Type II B antigen [EC 2.4.1.37]. Catalysed by histo-blood group ABO system transferase (ABO, K00709). Genes: human ABO.
IV2Fuc-nLc4Cer => III3,IV2Fuc-nLc4Cer. Reaction R06095: GDP-L-fucose + IV2Fuc-nLc4Cer <=> GDP + III3,IV2Fuc-nLc4Cer [EC 2.4.1.152, 2.4.1.65, 2.4.1.-]. Catalysed by galactoside 3(4)-fucosyltransferase 3 (FUT3, K00716); 4-galactosyl-N-acetylglucosaminide 3-alpha-L-fucosyltransferase (FUT9, K03663); galactoside alpha-1,3-fucosyltransferase 4 (FUT4, K07632); galactoside alpha-1,3-fucosyltransferase 5 (FUT5, K07633); galactoside alpha-1,3-fucosyltransferase 6 (FUT6, K07634). Genes: human FUT3, FUT9, FUT4, FUT5, FUT6.
IV2Fuc-nLc4Cer => Type II A antigen. Reaction R06187: UDP-N-acetyl-D-galactosamine + IV2Fuc-nLc4Cer <=> UDP + Type II A antigen [EC 2.4.1.40]. Catalysed by histo-blood group ABO system transferase (ABO, K00709). Genes: human ABO.
Type II A antigen => III3,IV2Fuca,IV3GalNAca-nLc4-Cer. Reaction R13173: Type II A antigen + GDP-L-fucose <=> III3,IV2Fuca,IV3GalNAca-nLc4-Cer + GDP [EC 2.4.1.65]. Catalysed by galactoside 3(4)-fucosyltransferase 3 (FUT3, K00716). Genes: human FUT3.
Paragloboside => III3Fuc-nLc4Cer. Reaction R06025: GDP-L-fucose + Paragloboside <=> GDP + III3Fuc-nLc4Cer [EC 2.4.1.152, 2.4.1.65, 2.4.1.-]. Catalysed by galactoside 3(4)-fucosyltransferase 3 (FUT3, K00716); 4-galactosyl-N-acetylglucosaminide 3-alpha-L-fucosyltransferase (FUT9, K03663); galactoside alpha-1,3-fucosyltransferase 4 (FUT4, K07632); galactoside alpha-1,3-fucosyltransferase 5 (FUT5, K07633); galactoside alpha-1,3-fucosyltransferase 6 (FUT6, K07634). Genes: human FUT3, FUT9, FUT4, FUT5, FUT6.
Paragloboside => Sialyl-3-paragloboside. Reaction R06026: CMP-N-acetylneuraminate + Paragloboside <=> CMP + Sialyl-3-paragloboside [EC 2.4.3.6]. Catalysed by N-acetyllactosaminide alpha-2,3-sialyltransferase (sialyltransferase 10) (ST3GAL6, K03792). Genes: human ST3GAL6.
Sialyl-3-paragloboside => 3',8'-LD1. Reaction R06032: CMP-N-acetylneuraminate + Sialyl-3-paragloboside <=> CMP + 3',8'-LD1 [EC 2.4.3.8]. Catalysed by alpha-N-acetylneuraminate alpha-2,8-sialyltransferase (sialyltransferase 8A) (ST8SIA1, K03371). Genes: human ST8SIA1.
Sialyl-3-paragloboside => IV3NeuAc,III3Fuc-nLc4Cer. Reaction R06075: GDP-L-fucose + Sialyl-3-paragloboside <=> GDP + IV3NeuAc,III3Fuc-nLc4Cer [EC 2.4.1.65, 2.4.1.-]. Catalysed by galactoside 3(4)-fucosyltransferase 3 (FUT3, K00716); galactoside alpha-1,3-fucosyltransferase 4 (FUT4, K07632); galactoside alpha-1,3-fucosyltransferase 5 (FUT5, K07633); galactoside alpha-1,3-fucosyltransferase 6 (FUT6, K07634); galactoside alpha-1,3-fucosyltransferase 7 (FUT7, K07635). Genes: human FUT3, FUT4, FUT5, FUT6, FUT7.
Sialyl-3-paragloboside => IV4GalNAcb-SPG ganglioside. Reaction R13169: Sialyl-3-paragloboside + UDP-N-acetyl-D-galactosamine <=> IV4GalNAcb-SPG ganglioside + UDP [EC 2.4.1.165, 2.4.1.-]. Catalysed by beta-1,4-N-acetylgalactosaminyltransferase 2 (B4GALNT2, K09655). Genes: human B4GALNT2.
Paragloboside => IV4Gala-nLc4-Cer. Reaction R11375: UDP-D-galactose + Paragloboside <=> UDP + IV4Gala-nLc4-Cer [EC 2.4.1.228]. Catalysed by lactosylceramide 4-alpha-galactosyltransferase (A4GALT, K01988). Genes: human A4GALT; Arabidopsis AT1G61050, AT2G38150, AT2G38152, AT3G09020, AT5G01250.
Paragloboside => PX2. Reaction R11378: UDP-N-acetyl-D-galactosamine + Paragloboside <=> UDP + PX2 [EC 2.4.1.79]. Catalysed by galactosylgalactosylglucosylceramide beta-D-acetylgalactosaminyltransferase (B3GALNT1, B3GALT3, K00719). Genes: human B3GALNT1.
Gal-TypeIIA glycolipid => Type IIIH glycolipid. Reaction R06031: GDP-L-fucose + Gal-TypeIIA glycolipid <=> GDP + Type IIIH glycolipid [EC 2.4.1.69]. Catalysed by galactoside 2-L-fucosyltransferase 1/2 (FUT1_2, K00718). Genes: human FUT1, FUT2.
Type IIIH glycolipid => Type IIIA glycolipid. Reaction R06197: UDP-N-acetyl-D-galactosamine + Type IIIH glycolipid <=> UDP + Type IIIA glycolipid [EC 2.4.1.40]. Catalysed by histo-blood group ABO system transferase (ABO, K00709). Genes: human ABO.
nLc8Cer => (Gal)4 (Glc)1 (GlcNAc)3 (LFuc)1 (Cer)1. Reaction R06039: GDP-L-fucose + nLc8Cer <=> GDP + G00084 [EC 2.4.1.152, 2.4.1.65, 2.4.1.-]. Catalysed by galactoside 3(4)-fucosyltransferase 3 (FUT3, K00716); 4-galactosyl-N-acetylglucosaminide 3-alpha-L-fucosyltransferase (FUT9, K03663); galactoside alpha-1,3-fucosyltransferase 4 (FUT4, K07632); galactoside alpha-1,3-fucosyltransferase 5 (FUT5, K07633); galactoside alpha-1,3-fucosyltransferase 6 (FUT6, K07634). Genes: human FUT3, FUT9, FUT4, FUT5, FUT6.
(Gal)4 (Glc)1 (GlcNAc)3 (LFuc)1 (Cer)1 => (Gal)4 (Glc)1 (GlcNAc)3 (LFuc)2 (Cer)1. Reaction R06222: GDP-L-fucose + G00084 <=> GDP + G00085 [EC 2.4.1.152, 2.4.1.65, 2.4.1.-]. Catalysed by galactoside 3(4)-fucosyltransferase 3 (FUT3, K00716); 4-galactosyl-N-acetylglucosaminide 3-alpha-L-fucosyltransferase (FUT9, K03663); galactoside alpha-1,3-fucosyltransferase 4 (FUT4, K07632); galactoside alpha-1,3-fucosyltransferase 5 (FUT5, K07633); galactoside alpha-1,3-fucosyltransferase 6 (FUT6, K07634). Genes: human FUT3, FUT9, FUT4, FUT5, FUT6.
(Gal)4 (Glc)1 (GlcNAc)3 (LFuc)2 (Cer)1 => (Gal)4 (Glc)1 (GlcNAc)3 (LFuc)3 (Cer)1. Reaction R06224: GDP-L-fucose + G00085 <=> GDP + G00086 [EC 2.4.1.152, 2.4.1.65, 2.4.1.-]. Catalysed by galactoside 3(4)-fucosyltransferase 3 (FUT3, K00716); 4-galactosyl-N-acetylglucosaminide 3-alpha-L-fucosyltransferase (FUT9, K03663); galactoside alpha-1,3-fucosyltransferase 4 (FUT4, K07632); galactoside alpha-1,3-fucosyltransferase 5 (FUT5, K07633); galactoside alpha-1,3-fucosyltransferase 6 (FUT6, K07634). Genes: human FUT3, FUT9, FUT4, FUT5, FUT6.
(Gal)4 (GalNAc)1 (Glc)1 (GlcNAc)2 (LFuc)1 (Cer)1 => (Gal)4 (GalNAc)1 (Glc)1 (GlcNAc)2 (LFuc)2 (Cer)1. Reaction R06041: GDP-L-fucose + G00073 <=> GDP + G00074 [EC 2.4.1.69]. Catalysed by galactoside 2-L-fucosyltransferase 1/2 (FUT1_2, K00718). Genes: human FUT1, FUT2.
(Gal)4 (GalNAc)1 (Glc)1 (GlcNAc)2 (LFuc)2 (Cer)1 => Type IIIAb. Reaction R06191: UDP-N-acetyl-D-galactosamine + G00074 <=> UDP + Type IIIAb [EC 2.4.1.40]. Catalysed by histo-blood group ABO system transferase (ABO, K00709). Genes: human ABO.
Reaction R06021: UDP-D-galactose + G00077 <=> UDP + iso-nLc8Cer [EC 2.4.1.-].
Reaction R06085: GDP-L-fucose + iso-nLc8Cer <=> GDP + Monofucosyllactoisooctaosylceramide [EC 2.4.1.69]. Catalysed by galactoside 2-L-fucosyltransferase 1/2 (FUT1_2, K00718). Genes: human FUT1, FUT2.
Reaction R06086: GDP-L-fucose + Monofucosyllactoisooctaosylceramide <=> GDP + G00079 [EC 2.4.1.69]. Catalysed by galactoside 2-L-fucosyltransferase 1/2 (FUT1_2, K00718). Genes: human FUT1, FUT2.
Reaction R06089: GDP-L-fucose + iso-nLc8Cer <=> GDP + Monofucosyllactoisooctaosylceramide [EC 2.4.1.69]. Catalysed by galactoside 2-L-fucosyltransferase 1/2 (FUT1_2, K00718). Genes: human FUT1, FUT2.
Reaction R06090: GDP-L-fucose + Monofucosyllactoisooctaosylceramide <=> GDP + G00079 [EC 2.4.1.69]. Catalysed by galactoside 2-L-fucosyltransferase 1/2 (FUT1_2, K00718). Genes: human FUT1, FUT2.
Reaction R06097: UDP-D-galactose + nLc7Cer <=> UDP + nLc8Cer [EC 2.4.1.-].
Reaction R06192: UDP-D-galactose + G00072 <=> UDP + G00073 [EC 2.4.1.-].
Reaction R06198: UDP-D-galactose + Type II A antigen <=> UDP + Gal-TypeIIA glycolipid [EC 2.4.1.-].
Reaction R06215: CMP-N-acetylneuraminate + Paragloboside <=> CMP + Sialyl-6-paragloboside [EC 2.4.3.-].
Reaction R06216: CMP-N-acetylneuraminate + nLc6Cer <=> CMP + VI6NeuAc-nLc6Cer [EC 2.4.3.-].
Reaction R06232: CMP-N-acetylneuraminate + V3Fuc-nLc6Cer <=> CMP + G00091 [EC 2.4.3.-].

[Other compounds on the map]
Sialyl-6-paragloboside (G00061)
iso-nLc8Cer (G00078)
(Gal)4 (Glc)1 (GlcNAc)3 (LFuc)2 (Cer)1 (G00079)
(Gal)6 (Glc)1 (GlcNAc)3 (LFuc)2 (Cer)1 (G00080)
VI6NeuAc-nLc6Cer (G00087)
(Gal)3 (Glc)1 (GlcNAc)2 (LFuc)1 (Neu5Ac)1 (Cer)1 (G00091)

Name of this pathway: Glycosphingolipid biosynthesis - lacto and neolacto series
KEGG reference pathway map00601
Class: Metabolism > Glycan biosynthesis and metabolism

[Modules]
Glycosphingolipid biosynthesis, lacto-series, LacCer => Lc4Cer (M00070)
Glycosphingolipid biosynthesis, neolacto-series, LacCer => nLc4Cer (M00071)

[Network elements (human)]
Blood group H (O) antigen type 1 biosynthesis (N01651)
Blood group A antigen type 1 biosynthesis (N01652)
Blood group B antigen type 1 biosynthesis (N01653)
Lewis b antigen biosynthesis (N01659)
Lewis a antigen biosynthesis (N01660)
Sialyl lewis a antigen biosynthesis (N01661)
Blood group A/B Lewis b antigen biosynthesis (N01664)
Blood group H (O) antigen type 2 biosynthesis (N01666)
Blood group A antigen type 2 biosynthesis (N01667)
Blood group B antigen type 2 biosynthesis (N01668)
Blood group A/B Lewis y antigen biosynthesis (N01669)
Blood group antigen type 3 biosynthesis (N01670)
Lewis x antigen biosynthesis (N01672)
Lewis y antigen biosynthesis (N01673)
Sialyl lewis x antigen biosynthesis (N01674)
SID blood group Sd(a) antigen biosynthesis (N01675)
P1 antigen biosynthesis (N01676)
PX2 antigen biosynthesis (N01677)
Ii blood group antigen biosynthesis (N01678)
Oh (Bombay), deficiency of ABH antigens (N01683)
FUT2 nonsecretor (N01689)
P1 negative (N01699)
Lewis negative, Le (a-b-) (N01700)
Sd(a) negative (N01702)
I negative (adult i) (N01704)

[Diseases]
H00768
Nonsyndromic autosomal recessive mental retardation (NS-ARMR)
H01013
Adult i phenotype
H01202
Cataract

[Related pathways]
Sphingolipid metabolism (map00600)

[Cross-references]
GO: 0001572
